Lipid IV(A) biosynthesis in Bordetella petrii (strain ATCC BAA-461 / DSM 12804 / CCUG 43448 / CIP 107267 / Se-1111R)

Class: Glycolipid biosynthesis

Sub-pathway: lipid IV(A) from (3R)-3-hydroxytetradecanoyl-[acyl-carrier-protein] and UDP-N-acetyl-alpha-D-glucosamine
Step 6 of 6: Tetraacyldisaccharide 4'-kinase, gene lpxK (Bpet2670), UniProt A9IQ28, EC 2.7.1.130
  a lipid A disaccharide + ATP = a lipid IVA + ADP + H(+) [RHEA:67840]
  Evidence for the pathway: by sequence model
